Curated chemical-gene interactions, Comparative Toxicogenomics Database
Organism: Homo sapiens

The compound results in decreased activity of protein:
- PDE5A (PMID 15934858)

Effects on cell and tissue processes:
- the compound results in increased vasodilation, in Pulmonary Artery (PMID 15464333)

Compound: Tadalafil (MeSH D000068581)
